Automatic matches of the figure's words to Homo sapiens gene names (unchecked): IRAK1, MYD88, TRAF6, TIRAP, TIFAB

Caption: Dysregulation of interleukin 1 receptor-associated kinase-dependent signaling in myeloid malignancies. Inflammatory and immune-related receptors, such as certain TLRs and IL-1R, recruit the adaptors TIRAP and MyD88, along with IRAK kinases and TRAF6, to form the Myddosome complex. Negative regulators of the pathways, such as miR-145, miR-146a, and TIFAB, are frequently deleted in MDS and AML. Mutations in U2AF1 and SF3B1 result in conversion of hypomorphic (IRAK4-S) to hypermorphic (IRAK4-L) IRAK4 isoforms in MDS and AML. IRAK4-L can recruit MyD88 and IRAK1 to activate signaling to NF-κB and MAPKs. The signaling pathway was adapted from Trowbridge and Starczynowski (2021). AML, acute myeloid leukemia; IRAK, interleukin 1 receptor-associated kinases; MDS, myelodysplastic syndromes; TLRs, toll-like receptors.
Paper: IRAK1 and IRAK4 as emerging therapeutic targets in hematologic malignancies. Joshua Bennett, et al. Curr Opin Hematol. 2022 Jan;29(1):8-19. PMC8654269, F1
Pathway figure: IRAK1 and IRAK4 as emerging therapeutic targets in hematologic malignancies
